# MDGA1, MAM domain containing glycosylphosphatidylinositol anchor 1 (Macaca mulatta)

Lipid-related gene in the LIPID MAPS Proteome Database (LMP014357). Gene ID 719423.

Alternate names: MAM domain containing glycosylphosphatidylinositol anchor 1;
Map Location: chromosome:4